Relations of Homo sapiens PKMP3 in Comparative Toxicogenomics Database, through Pathway Commons

PKMP3 is affected by aristolochic acid A [PMID 33212167].